GAS1 (SGD:S000004924)
Organism: Saccharomyces cerevisiae S288C
Type: Gene Ontology causal activity model

Annotated activities:
- GAS1 has 1,3-beta-glucanosyltransferase activity [direct assay: PMID 15355340]
- GAS1 acts in filamentous growth [mutant phenotype: PMID 15645503]
- GAS1 acts in heterochromatin formation [mutant phenotype: PMID 19541632]
- GAS1 acts in regulation of response to endoplasmic reticulum stress [mutant phenotype: PMID 31275960]
- GAS1 acts in fungal-type cell wall organization [genetic interaction: PMID 16986442]
Other statements:
- GAS1 (located in COPII-coated ER to Golgi transport vesicle) [direct assay: PMID 18462190]
- GAS1 (located in cellular bud scar) [direct assay: PMID 19793924]
- GAS1 (located in fungal-type cell wall) [direct assay: PMID 15781460]
- GAS1 (located in membrane raft) [direct assay: PMID 10716729]
- GAS1 (located in mitochondrion) [high throughput direct assay: PMID 24769239]
- GAS1 (located in nuclear periphery) [direct assay: PMID 19541632]
- GAS1 (located in plasma membrane) [direct assay: PMID 1824714]
- GAS1 (located in primary cell septum) [direct assay: PMID 19793924]